Reduced-Flavins (cpd28069) in ModelSEED biochemistry

formula C12H11N4O2R, charge 0; SMILES *N1c2cc(C)c(C)cc2Nc2c1[nH]c(=O)[nH]c2=O

MetaCyc Reduced-Flavins

Consumed in:
- NAD + Reduced-Flavins <=> NADH + 2 H+ + Oxidized- (rxn22911, EC 1.5.1.36)
- NAD + Reduced-Flavins <=> NADH + 2 H+ + Flavin (rxn43793, EC 1.5.1.36)